Hydrogen Cyanide
Caenorhabditis elegans, Comparative Toxicogenomics Database, MeSH D006856

Interactions in context:
- CYSL-2 protein results in decreased susceptibility to Hydrogen Cyanide (PMID 23805000)
- EGL-9 gene mutant form results in decreased susceptibility to Hydrogen Cyanide (PMID 23805000)
- HIF-1 affects the susceptibility to Hydrogen Cyanide (PMID 23805000)
